an L-N-hydroxypolyhomomethionine (cpd43388) in ModelSEED biochemistry

Formed in:
- O2 + reduced [NADPH--hemoprotein reductase] + an L-polyhomomethionine <=> H2O + 2 H+ + oxidized [NADPH--hemoprotein reductase] + an L-N-hydroxypolyhomomethionine (rxn49616)
Consumed in:
- O2 + reduced [NADPH--hemoprotein reductase] + an L-N-hydroxypolyhomomethionine <=> H2O + H+ + oxidized [NADPH--hemoprotein reductase] + an L-N,N-dihydroxypolyhomomethionine (rxn53230)